Ece1 (MGI:MGI:1101357)
Organism: Mus musculus
Type: Gene Ontology causal activity model

Annotated activities:
- Ece1 acts causally upstream of or within pharyngeal system development [mutant phenotype: PMID 12950083]
- Ece1 acts causally upstream of or within peptide hormone processing [sequence similarity: PMID 8062389]
- Ece1 has peptidase activity [sequence similarity: PMID 8062389]
Other statements:
- Ece1 (located in Golgi apparatus) [sequence similarity: PMID 8062389]
- Ece1 (located in cell surface) [sequence similarity: PMID 8062389]